Target: KLHL3
Organism: Homo sapiens
Identifier: Q9UH77
Protein name: Kelch-like protein 3

Regulation collected from pathway and interaction resources:
- GNAI1 (Guanine nucleotide-binding protein G(i) subunit alpha-1) acts on KLHL3 [ACSN, HPRD; PMID 14704854, 14747478, 15265686, 16443747, 16547521, 16965538, 17127310, 17143292, 17430994, 17884187, 19020754, 19029934, 19072724, 19705439, 19718039, 20006983, 20093472, 20940130, 210606194, 21087212, 21602792, 21606194, 21640127, 21796133, 22007144, 22017973, 22433869, 7641885, 8655584, 11259487]
- GNAO1 (Guanine nucleotide-binding protein G(o) subunit alpha) acts on KLHL3 [ACSN, HPRD; PMID 14704854, 14747478, 15265686, 16443747, 16547521, 16965538, 17127310, 17143292, 17430994, 17884187, 19020754, 19029934, 19072724, 19705439, 19718039, 20006983, 20093472, 20940130, 210606194, 21087212, 21602792, 21606194, 21640127, 21796133, 22007144, 22017973, 22433869, 7641885, 8655584, 11259487]
- WNK4 (Serine/threonine-protein kinase WNK4) acts on KLHL3 [BioGRID, ELM, HINT, Lit-BM-17, REACH; PMID 26435498, 37285722, 23838290, 24641320, 23453970, 23665031, 23962426, 25313067, 26286618, 23576762, 26349538]
- PRKCA (Protein kinase C alpha type) acts on KLHL3 [PhosphoSite, Sparser; PMID 25313067, 26435498, 27727489, 27942049, 30718414]
- PRKCB (Protein kinase C beta type) acts on KLHL3 [PhosphoSite, Sparser; PMID 27942049]
- Signalling regulators without a cited paper, each acts on KLHL3: PRKACA [PhosphoSite, iPTMnet]
- Phosphorylation at Ser433 by PRKCA [PhosphoSite, Sparser; PMID 27942049]; PRKCB [PhosphoSite, Sparser; PMID 27942049]; PRKACA [PhosphoSite]
- Binding partners, no direction known: CUL3 [BioGRID, HINT, IntAct, Lit-BM-17; PMID 23573258, 25250572, 30819806, 23665031, 25502805, 26286618, 33961781, 34878901, 35563538, 31515488, 32296183, 23387299, 23453970, 23576762, 23838290, 26100637]; KEAP1 [HINT, IntAct; PMID 33961781, 32296183]; KLHL12 [HINT, IntAct; PMID 33961781, 32296183]; KLHL2 [HINT, IntAct; PMID 33961781, 32296183]; WNK3 [ELM, HINT; PMID 23838290, 35179207]

Intercellular roles and location: intracellular